Organism: Xanthomonas campestris pv. campestris (strain B100)

Sub-pathway: 2,5-dioxopentanoate from D-glucarate
Step 2 of 2: Probable 5-dehydro-4-deoxyglucarate dehydratase, gene xcc-b100_0940, UniProt B0RPA3, EC 4.2.1.41
  5-dehydro-4-deoxy-D-glucarate + H(+) = 2,5-dioxopentanoate + CO2 + H2O [RHEA:24608]
  Evidence for the pathway: by sequence model

Pathway: D-glucarate degradation (carbohydrate acid metabolism) in Xanthomonas campestris pv. campestris (strain B100).
